Casini2022 - Methanothermobacter marburgensis Marburg (BioModels MODEL2211290003): Amino Acids (Tryptophan)
Organism: Methanothermobacter marburgensis str. Marburg
10 reactions and 13 genes.

- Chorismate + Ammonia -> Anthranilate, 2-aminobenzoic acid + Intracellular proton, H+_c + H2O + Pyruvate in the cytosol. TrpE: Anthranilate synthase 2 (EC 4.1.3.27), encoded by ISG34_01160.
- Anthranilate, 2-aminobenzoic acid + 5-Phospho-alpha-D-ribose 1-diphosphate -> Diphosphate + N-(5-Phospho-D-ribosyl)anthranilate + Intracellular proton, H+_c in the cytosol. TrpD: Anthranilate phosphoribosyltransferase (EC 2.4.2.18), encoded by ISG34_01190.
- 1-(2-Carboxyphenylamino)-1-deoxy-D-ribulose 5-phosphate + Intracellular proton, H+_c -> C'-(3-Indolyl)-glycerol 3-phosphate, Indoleglycerol phosphate + CO2 + H2O in the cytosol. TrpC: Indole-3-glycerol-phosphate synthase (EC 4.1.1.48), encoded by ISG34_01170.
- C'-(3-Indolyl)-glycerol 3-phosphate, Indoleglycerol phosphate <-> D-Glyceraldehyde 3-phosphate, Glyceraldehyde 3-phosphate + Indole in the cytosol. TrpA: Tryptophan synthase (indoleglycerol phosphate) (EC 4.2.1.20), encoded by ISG34_01185.
- Indole + L-Serine -> H2O + L-Tryptophan in the cytosol. TrpB: Tryptophan synthase (indole) (EC 4.2.1.20), encoded by ISG34_01180 or ISG34_00295.
- 2-Oxoglutarate + L-Tryptophan <-> L-Glutamate + Indolepyruvate, Indolepyruvic acid, (Indol-3-yl)pyruvate in the cytosol. Aminotransferase (Tryptophan transaminass) (EC 2.6.1.27), encoded by ISG34_02300.
- Coenzyme A, CoA-SH + Indolepyruvate, Indolepyruvic acid, (Indol-3-yl)pyruvate + oxidized ferredoxin <-> CO2 + Intracellular proton, H+_c + reduced ferredoxin + S-2-(Indol-3-yl)acetyl-CoA in the cytosol. IorAB: Indolepyruvate oxidoreductase (indolepyruvate) (EC 1.2.7.8), encoded by ISG34_02090 and ISG34_02095.
- N-(5-Phospho-D-ribosyl)anthranilate <-> 1-(2-Carboxyphenylamino)-1-deoxy-D-ribulose 5-phosphate in the cytosol. TrpF: Phosphoribosylanthranilate isomerase (irreversible) (EC 5.3.1.24), encoded by ISG34_01175.
- Chorismate + L-Glutamine -> Anthranilate, 2-aminobenzoic acid + L-Glutamate + Intracellular proton, H+_c + Pyruvate in the cytosol. TrpGE: Anthranilate synthase (EC 4.1.3.27), encoded by ISG34_01160 and ISG34_01165.
- ATP + Coenzyme A, CoA-SH + Indole-3-acetate, Indole-3-acetic acid, (Indol-3-yl)acetate -> AMP + Diphosphate + S-2-(Indol-3-yl)acetyl-CoA + Intracellular proton, H+_c in the cytosol. Phenylacetate-CoA ligase (indoleacetate), encoded by ISG34_02105 or ISG34_03045.

Genes: ISG34_01160, ISG34_01165, ISG34_01190, ISG34_01175, ISG34_01170, ISG34_01185, ISG34_01180, ISG34_00295, ISG34_02090, ISG34_02095, ISG34_02300, ISG34_02105, ISG34_03045